a C28-steroid (cpd39700) in ModelSEED biochemistry

formula C28H50, charge 0; SMILES CC(C)C(C)CCC(C)C1CCC2C3CCC4CCCCC4(C)C3CCC12C; InChIKey WAAWMJYYKITCGF-UHFFFAOYSA-N

Synonyms: a C28 steroid

MetaCyc C28-Steroids; ChEBI 188921

Consumed in:
- O2 + a C28-steroid + reduced [NADPH--hemoprotein reductase] <=> H2O + H+ + a (22S)-22-hydroxy C28-steroid + oxidized [NADPH--hemoprotein reductase] (rxn56846)
- O2 + Reduced flavin + a C28-steroid <=> H2O + H+ + Flavin + a (22S)-22-hydroxy C28-steroid (rxn58685)